Aminoquinolines as Translational Models for Drug Repurposing: Anticancer Adjuvant Properties and Toxicokinetic-Related Features
Aminoquinolines as Translational Models for Drug Repurposing: Anticancer Adjuvant Properties and Toxicokinetic-Related Features. Paulo Michel Pinheiro Ferreira, et al. J Oncol. 2021;2021:3569349. PMC8437624, F3

Molecular findings, which support the theory that chloroquine and analogues exerts, at least in part, antineoplastic effects altering the phosphorylation status of EGFR/PI3K/Akt/mTOR/Atg and p53 pathways, inhibiting directly PI3K-Akt and mTOR kinases, obstructing catalytic subunits in the ATP-binding site or altering the recycling of tyrosine kinase receptors, besides impairing or interfering in lysosomal and autophagosome functions. mTOR phosphorylates the eukaryotic initiation factor 4E-binding protein (4E-BP) and the p70S6 kinase1 (S6K1). Therefore, if specific drug inhibitors against mTOR kinase are used, this should not only have altered proliferation but also the protein synthesis rate. Vesicular protein sorting 34 (Vps34) complex I has Atg14p as an additional factor, which participates in the formation of autophagosomes, while complex II has Vps38, which is required for vacuolar protein sorting. These catalytic complexes work as ubiquitin-like conjugation systems for phagophore elongation and recruitment of other proteins to the self-digesting process, as seen with Vps34, a phosphatidylinositol serine-threonine kinase, its binding partner Beclin-1 (Atg6) and the protein kinase p150 in mammals (Vps15). Assembly of this complex is crucial for autophagy and it recruits other proteins to the phagophore assembly site (PAS). Therefore, the phagophore elongates into a cup-shaped structure and begins to engulf cellular material, sequestering the material in a double-membraned autophagosome. Both chloroquine and hydroxychloroquine block autophagy in initial phases, causing accumulation of acidic vesicle cell markers and appear to deactivate upstream members of mitogen-activated protein kinase (MAPK) pathway, preventing phosphorylation and activation of extracellular signal-regulated kinases (ERK)1/2 by a paradoxical phosphorylation of Raf at specific residues, which possibly blocks ERK activation by Akt activity.
